Left side:
- adenosine: CHEBI:16335; formula C10H13N5O4, charge 0; SMILES Nc1ncnc2c1ncn2[C@@H]1O[C@H](CO)[C@@H](O)[C@H]1O
- GTP [GTP(4−)]: CHEBI:37565; formula C10H12N5O14P3, charge -4; SMILES Nc1nc2c(ncn2[C@@H]2O[C@H](COP(=O)([O-])OP(=O)([O-])OP(=O)([O-])[O-])[C@@H](O)[C@H]2O)c(=O)[nH]1
Right side:
- GDP [GDP(3−)]: CHEBI:58189; formula C10H12N5O11P2, charge -3; SMILES Nc1nc2c(ncn2[C@@H]2O[C@H](COP(=O)([O-])OP(=O)([O-])[O-])[C@@H](O)[C@H]2O)c(=O)[nH]1
- AMP [adenosine 5'-monophosphate(2−)]: CHEBI:456215; formula C10H12N5O7P, charge -2; SMILES Nc1ncnc2c1ncn2[C@@H]1O[C@H](COP(=O)([O-])[O-])[C@@H](O)[C@H]1O
- H(+) [hydron]: CHEBI:15378; formula H, charge 1; SMILES [H+]
Reaction SMILES (left to right): NC1=C2N=CN([C@@H]3O[C@H](CO)[C@@H](O)[C@H]3O)C2=NC=N1.NC1=NC2=C(N=CN2[C@@H]2O[C@H](COP(=O)([O-])OP(=O)([O-])OP(=O)([O-])[O-])[C@@H](O)[C@H]2O)C(=O)N1>>NC1=NC2=C(N=CN2[C@@H]2O[C@H](COP(=O)([O-])OP(=O)([O-])[O-])[C@@H](O)[C@H]2O)C(=O)N1.NC1=NC=NC2=C1N=CN2[C@@H]1O[C@H](COP(=O)([O-])[O-])[C@@H](O)[C@H]1O.[H+]
Status: approved, chemically balanced.

Enzymes curated in Swiss-Prot (4 proteins, 4 organisms):
- Mycobacterium tuberculosis (strain ATCC 25177 / H37Ra): adoK, Adenosine kinase (A5U4N0; experimental; PMID:14594827)
- Mycobacterium tuberculosis (strain ATCC 25618 / H37Rv): adoK, Adenosine kinase (P9WID5; experimental; PMID:14594827)
- Mycobacterium bovis (strain ATCC BAA-935 / AF2122/97): adoK, Adenosine kinase (P83736; by similarity)
- Mycobacterium tuberculosis (strain CDC 1551 / Oshkosh): adoK, Adenosine kinase (P9WID4; by similarity)

Literature: PMID:14594827

These participants make up RHEA:52532: adenosine + GTP = GDP + AMP + H(+)
